Possible Homo sapiens genes, matched automatically to the figure's text: ENAH

Caption: The reaction catalyzed by MenA is shown. Rv numbers have been provided for enzymes for which the activity has been empirically demonstrated.
Paper: Characterization of MenA (isoprenyl diphosphate:1,4-dihydroxy-2-naphthoate isoprenyltransferase) from Mycobacterium tuberculosis. Rakesh K. Dhiman, et al. PLoS One. 2019;14(4):e0214958. PMC6461227, F1
Pathway figure: Characterization of MenA (isoprenyl diphosphate:1,4-dihydroxy-2-naphthoate isoprenyltransferase) from Mycobacterium tuberculosis
